Organism: Homo sapiens

Regulation collected from pathway and interaction resources:
UBE2N (Ubiquitin-conjugating enzyme E2 N) activates [this gene product] [BioGRID, DIP, HINT, HPRD, InnateDB, IntAct, Lit-BM-17, Macrophage, SIGNOR, SPIKE, Wang; PMID 29662619, 22367539, 11057907, 15147900, 16129784, 16215985, 16307917, 17709375, 18029035, 18082144, 18678647, 20613989, 25260751, 29537486, 31634471, 32659264, 33961781, 10089880, 21460221, 24145445, 26101372, 19549727, 25548215, 15492226, 1551980, 20551964]
TRAF6 (TNF receptor-associated factor 6) activates [this gene product] [HINT, Wang; PMID 11057907, 15125833, 15327770, 17135271, 18710948, 19675569, 19713527, 20501938, 23885119, 24610907, 29537486]
RPS27A+UBA1 complex activates [this gene product] [SIGNOR; PMID 34199813]
RPS27A+UBA6 complex activates [this gene product] [SIGNOR; PMID 34199813]
UBA1+UBA52 complex activates [this gene product] [SIGNOR; PMID 34199813]
UBA1+UBB complex activates [this gene product] [SIGNOR; PMID 34199813]
UBA1+UBC complex activates [this gene product] [SIGNOR; PMID 34199813]
UBA52+UBA6 complex activates [this gene product] [SIGNOR; PMID 34199813]
UBA6+UBB complex activates [this gene product] [SIGNOR; PMID 34199813]
UBA6+UBC complex activates [this gene product] [SIGNOR; PMID 34199813]
Signalling regulators without a cited paper, each activates [this gene product]: NPR2 [PhosphoNetworks, Wang]; RPS6KA2 [Wang]
Binding partners, no direction known: RNF111 [HINT, Lit-BM-17; PMID 25260751, 19549727]; TRIM32 [HINT, HuRI, IntAct, Lit-BM-17, SPIKE; PMID 21143188, 19549727, 32296183]; UBQLN1 [HuRI, IntAct; PMID 25416956, 32296183, 32814053]; XIAP [HINT, IntAct, Lit-BM-17, SPIKE; PMID 25260751, 19549727]; ZNRF1 [Lit-BM-17, SPIKE; PMID 19549727]

Intercellular roles and location: intracellular, transmembrane
SIGNOR pathways: NF-KB Canonical
NetPath pathways: Interleukin-1 (IL-1)

Target: UBE2V1
Identifier: Q13404
Protein name: Ubiquitin-conjugating enzyme E2 variant 1